RUFY3 (Homo sapiens): relations recorded in Comparative Toxicogenomics Database
Gene-to-gene relations here were derived automatically, often by joining two papers through a shared chemical. They need not mean that one gene acts on the other.

RUFY3 has its expression controlled by FGF2 [PMID 37664457]; NOG [PMID 27188386].
RUFY3 is affected by 17beta-estradiol [PMID 31614463]; 2-methylcholine [PMID 21179406]; 4,4'-sulfonyldiphenol [PMID 31601247]; Arsenic [PMID 16835338]; Copper [PMID 20971185]; FR900359 [PMID 37730182]; Resveratrol [PMID 23557933]; Selenium [PMID 19244175]; Vitamin E [PMID 19244175]; aflatoxin B1 [PMID 28458013]; all-trans-retinoic acid [PMID 23724009, 33167477]; aristolochic acid A [PMID 33212167]; butanal [PMID 26079696]; cyclosporin A [PMID 20106945, 25562108, 27989131]; diethylstilbestrol [PMID 36621641]; dorsomorphin [PMID 27188386]; doxorubicin [PMID 29803840]; formaldehyde [PMID 23649840]; gold molecular entity [PMID 34973136]; methylmercury chloride [PMID 28001369]; paracetamol [PMID 21420995]; pentanal [PMID 26079696]; perfluorononanoic acid [PMID 32588087]; sunitinib [PMID 31533062]; temozolomide [PMID 31758290].
RUFY3 is affected by testosterone enanthate [PMID 17440010]; trichostatin A [PMID 26272509, 27188386]; valproic acid [PMID 23179753, 24383497, 25979313].